carvacrol
Homo sapiens, Comparative Toxicogenomics Database, MeSH C073316

Carvacrol results in increased activity of protein:
- AHR (PMID 29191726)
- CASP3 (PMID 23146755)
- HTR3A (PMID 26456648)
- TRPA1 (PMID 22935519)
- TRPV3 (PMID 16617338)

Carvacrol results in increased phosphorylation of protein:
- EGFR, PIK3CA, RELA (PMID 32535744)

Carvacrol binds to protein:
- GPX4, NOX1 (PMID 37499997)

Carvacrol results in increased expression of mRNA:
- CYP1A1 (PMID 29191726)

Carvacrol results in increased secretion of protein:
- TGFA (PMID 32535744)

Interactions in context:
- [4-cymene co-treated with gamma-terpinene co-treated with Thymol co-treated with carvacrol] inhibits the reaction [Tetrachlorodibenzodioxin results in increased activity of AHR protein] (PMID 29191726)
- [4-cymene co-treated with gamma-terpinene co-treated with Thymol co-treated with carvacrol] results in increased activity of AHR protein (PMID 29191726)
- carvacrol inhibits the reaction [Tetrachlorodibenzodioxin results in increased activity of AHR protein] (PMID 29191726)
- carvacrol inhibits the reaction [Diethylhexyl Phthalate results in increased activity of CAT protein] (PMID 35521929)
- carvacrol inhibits the reaction [Tetrachlorodibenzodioxin results in increased expression of CYP1A1 mRNA] (PMID 29191726)
- KN 93 inhibits the reaction [carvacrol results in increased phosphorylation of EGFR protein] (PMID 32535744)
- TRPV3 protein affects the reaction [carvacrol results in increased phosphorylation of EGFR protein] (PMID 32535744)
- carvacrol inhibits the reaction [Acetaminophen results in increased expression of IL1B mRNA] (PMID 26801986)
- Erlotinib Hydrochloride inhibits the reaction [carvacrol results in increased phosphorylation of PIK3CA protein] (PMID 32535744)
- TRPV3 protein affects the reaction [carvacrol results in increased phosphorylation of PIK3CA protein] (PMID 32535744)
- Erlotinib Hydrochloride inhibits the reaction [carvacrol results in increased phosphorylation of RELA protein] (PMID 32535744)
- TRPV3 protein affects the reaction [carvacrol results in increased phosphorylation of RELA protein] (PMID 32535744)
- KN 93 inhibits the reaction [carvacrol results in increased secretion of TGFA protein] (PMID 32535744)
- carvacrol inhibits the reaction [Acetaminophen results in increased expression of TNF mRNA] (PMID 26801986)
- TRPV3 protein results in increased susceptibility to carvacrol (PMID 29658714)
- UGT2B15 protein results in increased metabolism of carvacrol (PMID 7835232)

Effects on cell and tissue processes:
- 2-(4-morpholinyl)-8-phenyl-4H-1-benzopyran-4-one inhibits the reaction [carvacrol results in increased cell population proliferation], in HaCaT Cells (PMID 32535744)
- BAY 11-7085 inhibits the reaction [carvacrol results in increased cell population proliferation], in HaCaT Cells (PMID 32535744)
- carvacrol results in increased cell population proliferation, in HaCaT Cells (PMID 32535744)
- Erlotinib Hydrochloride inhibits the reaction [carvacrol results in increased cell population proliferation], in HaCaT Cells (PMID 32535744)
- KN 93 inhibits the reaction [carvacrol results in increased cell population proliferation], in HaCaT Cells (PMID 32535744)
- Ruthenium Red inhibits the reaction [carvacrol results in increased cell population proliferation], in HaCaT Cells (PMID 32535744)
- TRPV3 protein promotes the reaction [carvacrol results in increased cell population proliferation], in HaCaT Cells (PMID 32535744)
- carvacrol inhibits the reaction [Diethylhexyl Phthalate results in decreased cellular metabolic process], in HEK293 Cells (PMID 35521929)
- carvacrol results in increased cellular metabolic process, in HaCaT Cells (PMID 32535744)
- Egtazic Acid inhibits the reaction [carvacrol results in increased cellular metabolic process], in HaCaT Cells (PMID 32535744)
- carvacrol inhibits the reaction [Diethylhexyl Phthalate results in increased DNA catabolic process, endonucleolytic], in HEK293 Cells (PMID 35521929)
- carvacrol inhibits the reaction [[Acetaminophen affects glutathione metabolic process] which results in decreased abundance of Glutathione], in Hep G2 Cells (PMID 26801986)
- carvacrol inhibits the reaction [[Diethylhexyl Phthalate affects glutathione metabolic process] which results in decreased abundance of Glutathione], in HEK293 Cells (PMID 35521929)
- carvacrol inhibits the reaction [[Diethylhexyl Phthalate affects glutathione metabolic process] which results in increased abundance of Glutathione Disulfide], in HEK293 Cells (PMID 35521929)
- carvacrol inhibits the reaction [[Diethylhexyl Phthalate affects lipid catabolic process] which results in increased abundance of Malondialdehyde], in HEK293 Cells (PMID 35521929)
- carvacrol inhibits the reaction [[Acetaminophen results in increased membrane lipid catabolic process] which results in increased abundance of Malondialdehyde], in Hep G2 Cells (PMID 26801986)
- carvacrol inhibits the reaction [Acetaminophen results in increased negative regulation of cell population proliferation], in Hep G2 Cells (PMID 26801986)
- carvacrol inhibits the reaction [Acetaminophen results in increased negative regulation of superoxide dismutase activity], in Hep G2 Cells (PMID 26801986)
- carvacrol results in increased positive regulation of calcium ion import across plasma membrane, in A549 Cells (PMID 29658714)
- carvacrol results in increased positive regulation of calcium ion import across plasma membrane, in Podocytes, Cell Line (PMID 28945920)
- Ruthenium Red inhibits the reaction [carvacrol results in increased positive regulation of calcium ion import across plasma membrane], in Podocytes, Cell Line (PMID 28945920)
- [TRPV3 protein results in increased susceptibility to carvacrol] which results in increased positive regulation of calcium ion import across plasma membrane, in HEK293 Cells (PMID 29658714)
- carvacrol inhibits the reaction [[Diethylhexyl Phthalate affects reactive oxygen species metabolic process] which results in increased abundance of Reactive Oxygen Species], in HEK293 Cells, Intracellular Space (PMID 35521929)
- carvacrol inhibits the reaction [Diethylhexyl Phthalate results in increased superoxide dismutase activity], in HEK293 Cells (PMID 35521929)
